Possible Homo sapiens genes, matched automatically to the figure's text: EPO, JAK2, STAT3, RHO, BAX, MMP9, EPOR

Caption: Schematic representation of the signaling pathway involved in EPO-induced neuroprotection. The primary mechanisms of secondary injury due to hemorrhagic stroke are presented in blue. One of the primary mechanisms of ischemic injury is presented in red. Matrix metalloproteinase serves as the pivotal molecule leading to pathology in both hemorrhagic and ischemic strokes. The black, green, grey and tan show the primary signaling pathway activated downstream of Janus Kinase 2, during EPO induced neuroprotection. Because JAK-2 pathway is activated during neuroprotection in all stroke model the mechanism of neuroprotection is somewhat conserved across models.
Paper: Erythropoietin in Stroke Therapy: Friend or Foe. Rhonda Souvenir, et al. Curr Med Chem. ;22(10):1205-1213. PMC4497368, Fig. (1)
Pathway figure: The signaling pathway involved in EPO-induced neuroprotection
